Cdh23 (MGI:MGI:1890219)
Organism: Mus musculus
Type: Gene Ontology causal activity model

Annotated activities:
- Cdh23 acts causally upstream of or within auditory receptor cell stereocilium organization (occurs in cochlear inner hair cell; occurs in organ of Corti) [genetic interaction, mutant phenotype: PMID 15537665, PMID 17050716]
- Cdh23 acts causally upstream of or within sensory perception of light stimulus [mutant phenotype: PMID 14609561]
- Cdh23 acts causally upstream of or within auditory receptor cell stereocilium organization [mutant phenotype: PMID 12121736]
- Cdh23 acts causally upstream of or within inner ear development [mutant phenotype: PMID 13336002]
- Cdh23 acts causally upstream of or within sensory perception of sound [mutant phenotype: PMID 15820310]
- Cdh23 acts causally upstream of or within inner ear development (results in development of semicircular canal) [mutant phenotype: MGI:MGI:79257]
- Cdh23 acts causally upstream of or within righting reflex [mutant phenotype: MGI:MGI:79257]
- Cdh23 acts causally upstream of or within inner ear receptor cell stereocilium organization (occurs in organ of Corti) [mutant phenotype: PMID 18339676]
- Cdh23 acts causally upstream of or within cochlea development (results in development of organ of Corti) [mutant phenotype: PMID 13336002]
- Cdh23 acts causally upstream of or within inner ear development (results in development of organ of Corti) [mutant phenotype: PMID 14759567, PMID 8790740]
- Cdh23 acts causally upstream of or within inner ear auditory receptor cell differentiation [mutant phenotype: PMID 12121736]
- Cdh23 acts causally upstream of or within auditory receptor cell stereocilium organization (occurs in vestibular hair cell; occurs in inner ear labyrinth) [mutant phenotype: PMID 9039475]
- Cdh23 acts causally upstream of or within auditory receptor cell stereocilium organization (occurs in cochlear outer hair cell; occurs in organ of Corti) [genetic interaction, mutant phenotype: PMID 15537665, PMID 17050716]
- Cdh23 acts causally upstream of or within cell adhesion [author statement supported by traceable reference: PMID 11138009]
- Cdh23 acts causally upstream of or within locomotory behavior [mutant phenotype: PMID 16962269]
- Cdh23 acts causally upstream of or within inner ear morphogenesis [mutant phenotype: PMID 7610888]
- Cdh23 acts causally upstream of or within calcium-dependent cell-cell adhesion [sequence similarity: PMID 11138009]
- Cdh23 acts causally upstream of or within adult locomotory behavior [mutant phenotype: MGI:MGI:79257]
- Cdh23 acts causally upstream of or within auditory receptor cell stereocilium organization (occurs in organ of Corti; occurs in cochlear outer hair cell) [mutant phenotype: PMID 11322776]
- Cdh23 acts causally upstream of or within inner ear development (results in development of stria vascularis) [mutant phenotype: PMID 8790740]
- Cdh23 acts causally upstream of or within auditory receptor cell stereocilium organization (occurs in cochlear duct; occurs in auditory hair cell) [mutant phenotype: PMID 23217710]
- Cdh23 has protein binding; input Nherf1 [physical interaction: PMID 24920589]
- Cdh23 has protein binding; input Ush1c [physical interaction: PMID 15590703]
Other statements:
- Cdh23 (located in centrosome (part of auditory hair cell; part of cochlea)) [direct assay: PMID 15882574]
- Cdh23 (located in kinocilium (part of cochlea; part of auditory hair cell)) [direct assay: PMID 15882574]
- Cdh23 (located in photoreceptor inner segment) [direct assay: PMID 14578428]
- Cdh23 (located in stereocilium (part of cochlear inner hair cell; part of cochlea)) [direct assay: PMID 15882574]
- Cdh23 (located in stereocilium (part of cochlear outer hair cell; part of cochlea)) [direct assay: PMID 15882574]
- Cdh23 (located in stereocilium (part of organ of Corti; part of cochlear inner hair cell)) [direct assay: PMID 16481439]
- Cdh23 (located in stereocilium (part of organ of Corti; part of cochlear outer hair cell)) [direct assay: PMID 16481439]
- Cdh23 (located in stereocilium (part of saccule; part of vestibular hair cell)) [direct assay: PMID 17050716]
- Cdh23 (located in stereocilium (part of vestibular hair cell; part of utricle)) [direct assay: PMID 17050716]
- Cdh23 (located in stereocilium tip (part of cochlear outer hair cell; part of cochlea)) [direct assay: PMID 24920589]
- Cdh23 (located in stereocilium tip (part of utricle; part of vestibular hair cell)) [direct assay: PMID 17050716]
- Cdh23 (located in stereocilium tip (part of vestibular hair cell; part of inner ear vestibular component)) [direct assay: PMID 12485990]
- Cdh23 (located in stereocilium tip (part of vestibular hair cell; part of saccule)) [direct assay: PMID 17050716]
- Cdh23 (located in synapse) [direct assay: PMID 14578428]
- auditory receptor cell stereocilium organization (occurs in organ of Corti) [mutant phenotype: PMID 11138008]
- auditory receptor cell stereocilium organization (occurs in organ of Corti) [mutant phenotype: PMID 7610888]
- auditory receptor cell stereocilium organization (occurs in organ of Corti) [mutant phenotype: PMID 8790740]